MFGE8 (Homo sapiens): relations recorded in Comparative Toxicogenomics Database
Pathway Commons computed the links between genes from records about chemicals. Many just mean that two genes share a chemical or a treatment in the cited papers.

MFGE8 changes the state of CASP3; PTK2.
MFGE8 controls expression of BAX; CASP3; GSK3B.
MFGE8 has its expression controlled by FGF2 [PMID 37664457]; INS [PMID 28628672].
MFGE8 is affected by (-)-epigallocatechin 3-gallate [PMID 22079256]; 1,1,1-Trichloro-2-(o-chlorophenyl)-2-(p-chlorophenyl)ethane [PMID 19371625]; 3-isobutyl-1-methyl-7H-xanthine [PMID 28628672]; Aflatoxin B2 alpha [PMID 30157460]; Arsenic [PMID 24675094]; Dasatinib [PMID 20579391]; Lactic Acid [PMID 30851411]; Licochalcone B [PMID 33647349]; Resveratrol [PMID 21505870]; Selenium [PMID 19244175]; T-2 toxin [PMID 31863870]; Vitamin E [PMID 19244175]; aflatoxin B1 [PMID 21641981, 30157460, 33354967]; all-trans-retinoic acid [PMID 33167477]; aristolochic acid A [PMID 33212167]; benzo[a]pyrene [PMID 30157460]; benzo[e]pyrene [PMID 30157460]; bisphenol A [PMID 19371625, 30816183, 33024228, 34186270, 37567409]; bisphenol F [PMID 28628672]; cadmium atom [PMID 35301059]; carbamazepine [PMID 25979313]; dexamethasone [PMID 28628672]; diethylstilbestrol [PMID 15171707, 19371625]; doxorubicin [PMID 16404146, 25529476, 29803840]; ethyl methanesulfonate [PMID 23649840].
MFGE8 is affected by formaldehyde [PMID 23649840]; genistein [PMID 19371625]; hydrogen peroxide [PMID 20044591]; indometacin [PMID 28628672]; lead(0) [PMID 28903495]; menadione [PMID 20044591]; methapyrilene [PMID 30157460]; methyl methanesulfonate [PMID 23649840]; paracetamol [PMID 22230336]; potassium chromate [PMID 22079256]; procyanidin B2 [PMID 21505870]; silicon dioxide [PMID 34973136]; sunitinib [PMID 31533062]; tamibarotene [PMID 17229644]; temozolomide [PMID 31758290]; trichostatin A [PMID 24935251]; urethane [PMID 28818685]; valproic acid [PMID 24935251]; zearalenone [PMID 19371625].